keto-meroacid-3-ACP (cpd16957) in ModelSEED biochemistry

formula C68H129N2O9PRS, charge -1, mass 1181.0

Formed in:
- NAD + cis-39-C57oyl-ACP <=> NADH + H+ + keto-meroacid-3-ACP (rxn13483)
Consumed in:
- S-Adenosyl-L-methionine + keto-meroacid-3-ACP <=> S-Adenosyl-homocysteine + H+ + cis-cyclopropane-keto-meroacid-1-ACP (rxn13443)
- AMP + 2 H+ + keto-meroacid-3-ACP <=> ACP + keto-meroacid-3-AMP (rxn13467)